10-deoxysarpagine (cpd39205) in ModelSEED biochemistry

formula C19H22N2O, charge 0; SMILES C/C=C1/CN2[C@@H]3Cc4c([nH]c5ccccc45)[C@@H]2C[C@@H]1[C@H]3CO; InChIKey VXTDUGOBAOLMED-HDFJDURCSA-N

ChEBI 16060

Consumed in:
- O2 + 10-deoxysarpagine + reduced [NADPH--hemoprotein reductase] <=> H2O + H+ + sarpagine + oxidized [NADPH--hemoprotein reductase] (rxn48893)
- NADP + 10-deoxysarpagine <=> NADPH + H+ + Vellosimine (rxn49324)